Organism: Mus musculus
Source: PhosphoSitePlus regulatory sites

Modified sites with a known effect (2):
- S174 phosphorylation: VKRHRERsSQPATKM | process: apoptosis, altered | note: protected against Brefeldin-A-induced apoptosis, but not Fas-mediated apoptosis. | PMID 17888676
- S385 phosphorylation: EVRSRRDsICSSVSM | process: apoptosis, altered | note: protected against Brefeldin-A-induced apoptosis, but not Fas-mediated apoptosis. | PMID 17888676

Protein: Golga3 (golgin A3)
Protein type: Vesicle
UniProt: P55937
